mta3 (ZFIN:ZDB-GENE-030131-6485)
Organism: Danio rerio
Type: Gene Ontology causal activity model

Annotated activities:
- mta3 acts causally upstream of or within primitive hemopoiesis [mutant phenotype: PMID 19864643]